Reaction: Protein-L-arginine + H(+) + ATP = ADP + Protein N(omega)-phospho-L-arginine
Mass and charge balanced.
Compounds:
- Protein-L-arginine (MNXM146517; keggC:C00613), C7H13N5O2*2, charge 0, SMILES [*]NC(=O)[C@H](CCCNC(=N)N)NC([*])=O
- H(+) (MNXM1; mnx:PROTON), H, charge 1, SMILES [H+]
- ATP (MNXM3; chebi:30616), C10H12N5O13P3, charge -4, SMILES NC1=NC=NC2=C1N=CN2[C@@H]1O[C@H](COP(=O)([O-])OP(=O)([O-])OP(=O)([O-])[O-])[C@@H](O)[C@H]1O
- ADP (MNXM40333; chebi:456216), C10H12N5O10P2, charge -3, SMILES NC1=NC=NC2=C1N=CN2[C@@H]1O[C@H](COP(=O)([O-])OP(=O)([O-])[O-])[C@@H](O)[C@H]1O
- Protein N(omega)-phospho-L-arginine (MNXM728699; keggC:C21101), C7H14N5O5P*2, charge 0, SMILES [*]NC(=O)[C@H](CCCNC(=N)NP(=O)(O)O)NC([*])=O

The same reaction in each source database:
- KEGG: ATP + Protein-L-arginine <=> ADP + Protein N(omega)-phospho-L-arginine

Names: ATP:[protein]-L-arginine N(omega)-phosphotransferase; protein arginine kinase
EC numbers: 2.7.14.1 (protein arginine kinase)
Source identifiers: KEGG R11090
MetaNetX MNXR150993
